Type: protein
Organism: Homo sapiens

Curated causal relations that act on it:
Ub:E2 (complex: E2 conjugating enzyme, Ubiquitin) up-regulates the activity of [this protein] by ubiquitination.
  Evidence (PMID 34199813; Homo sapiens): The ubiquitination process is mediated sequentially by three classes of enzymes consisting of a Ub-activating enzyme E1, a Ub-conjugating enzyme E2, and a Ub ligase E3. Ub is first activated by E1 in an adenosine 5′-triphosphate (ATP)-dependent manner t

Regulated entity: TRIM43B
Identifier: A6NCK2
Protein name: Tripartite motif-containing protein 43B